A compound

[Properties]
Formula: C19H26N2S
Exact mass: 314.1817
Mol weight: 314.49

The compound described above: Pergolide
KEGG compound C07425

[Comment]
Same as: D08339

[Cross-references]
CAS: 66104-22-1
PubChem: 9629
ChEBI: 63617
NIKKAJI: J19.083G
